One subsystem of iCstr1116FB23 (BioModels MODEL2304270004), a genome-scale metabolic model of Corynebacterium striatum: 16 reactions and 14 genes.

1. N-acetylglucosamine kinase, EC 2.7.1.59
   N-Acetyl-D-glucosamine + ATP → N-Acetyl-D-glucosamine 6-phosphate + ADP + H+  (default)
   Rhea 17417, 17418; KEGG R01201; MetaNetX MNXR95249

2. N-acetylmuramate 6-phosphate hydrolase, EC 4.2.1.126
   N-acetylmuramate 6-phosphate + H2O → N-Acetyl-D-glucosamine 6-phosphate + D-Lactate  (default)
   Rhea 26410, 26411; KEGG R08555; MetaNetX MNXR95273

3. Galactokinase, EC 2.7.1.6
   ATP + D-Galactose ⇌ ADP + Alpha-D-Galactose 1-phosphate + H+  (default)
   Genes: I6I73_04640
   Rhea 13553, 13554; KEGG R01092; MetaNetX MNXR99985

4. Galactose 1 phosphate uridylyltransferase, EC 2.7.7.10, 2.7.7.64
   Alpha-D-Galactose 1-phosphate + H+ + UTP ⇌ Diphosphate + UDPgalactose  (default)
   Genes: I6I73_12250 or I6I73_04645
   Rhea 14209, 14210; KEGG R00502; MetaNetX MNXR100014

5. UDPglucose 4-epimerase, EC 5.1.3.2
   UDPglucose ⇌ UDPgalactose  (default)
   Genes: I6I73_00245
   Rhea 22168, 22169; KEGG R00291; MetaNetX MNXR105057, MNXR143428

6. UDPglucose--hexose-1-phosphate uridylyltransferase, EC 2.7.7.12
   Alpha-D-Galactose 1-phosphate + UDPglucose ⇌ D-Glucose 1-phosphate + UDPgalactose  (default)
   Genes: I6I73_04645
   Rhea 13989, 13990; KEGG R00955; MetaNetX MNXR105090, MNXR143436

7. UTP-glucose-1-phosphate uridylyltransferase (irreversible), EC 2.7.7.64, 2.7.7.9
   D-Glucose 1-phosphate + H+ + UTP → Diphosphate + UDPglucose  (default)
   Genes: I6I73_03550
   Rhea 19889, 19890; KEGG R00289; MetaNetX MNXR143121

8. Glucose-1-phosphate adenylyltransferase, EC 2.7.7.27
   ATP + D-Glucose 1-phosphate + H+ → ADPglucose + Diphosphate  (default)
   Genes: I6I73_02725
   Rhea 12120, 12121; KEGG R00948; MetaNetX MNXR100243

9. Hexokinase (D-mannose:ATP), EC 2.7.1.1, 2.7.1.7
   ATP + D-Mannose → ADP + H+ + D-Mannose 6-phosphate  (default)
   Rhea 11028, 11029; KEGG R01326; MetaNetX MNXR95795

10. Mannose-6-phosphate isomerase, EC 5.3.1.8
   D-Mannose 6-phosphate ⇌ D-Fructose 6-phosphate  (default)
   Genes: I6I73_04240
   KEGG R01819; MetaNetX MNXR101382

11. Phosphomannomutase, EC 5.4.2.8
   D-Mannose 1-phosphate ⇌ D-Mannose 6-phosphate  (default)
   Genes: I6I73_11215 or I6I73_04280
   Rhea 11140, 11141; KEGG R01818; MetaNetX MNXR101729

12. Mannose 1 phosphate guanylyltransferase, EC 2.7.7.13
   GTP + H+ + D-Mannose 1-phosphate → GDP-D-mannose + Diphosphate  (default)
   Genes: I6I73_04300
   Rhea 15229, 15230; KEGG R00885; MetaNetX MNXR101375

13. Mannose-1-phosphate guanylyltransferase (GDP), EC 2.7.7.22
   GDP + H+ + D-Mannose 1-phosphate → GDP-D-mannose + Phosphate  (default)
   Genes: I6I73_04300
   Rhea 12905, 12906; KEGG R00883; MetaNetX MNXR101376

14. Phosphoglucosamine mutase, EC 5.4.2.10
   D-Glucosamine 1-phosphate ⇌ D-Glucosamine 6-phosphate  (default)
   Genes: I6I73_05380
   Rhea 23424, 23425; KEGG R02060; MetaNetX MNXR102526

15. UDP-N-acetylglucosamine 1-carboxyvinyltransferase, EC 2.5.1.7
   Phosphoenolpyruvate + UDP-N-acetyl-D-glucosamine → Phosphate + UDP-N-acetyl-3-O-(1-carboxyvinyl)-D-glucosamine  (default)
   Genes: I6I73_09910
   Rhea 18681, 18682; KEGG R00660; MetaNetX MNXR105032

16. UDP-N-acetylenolpyruvoylglucosamine reductase, EC 1.3.1.98
   H+ + NADPH + UDP-N-acetyl-3-O-(1-carboxyvinyl)-D-glucosamine → NADP+ + UDP-N-acetylmuramate  (default)
   Genes: I6I73_06300 or I6I73_02640
   Rhea 12248, 12249; KEGG R03192; MetaNetX MNXR105041, MNXR141027

Genes: I6I73_04640, I6I73_12250, I6I73_04645, I6I73_03550, I6I73_02725, I6I73_04300, I6I73_04240, I6I73_05380, I6I73_11215, I6I73_04280, I6I73_09910, I6I73_06300, I6I73_02640, I6I73_00245

Subsystem: Amino sugar and nucleotide sugar metabolism